Glcbeta1->3acyl2Gro (cpd12452) in ModelSEED biochemistry

formula C11H16O10R2, charge 0, mass 310.0; SMILES *C(=O)OC[C@H](CO[C@@H]1O[C@H](CO)[C@@H](O)[C@H](O)[C@H]1O)OC(*)=O

Synonyms: 1,2 diacyl-3-O-beta-D-glucosyl-sn-glycerol; 1,2-Diacyl-3-beta-D-glucosyl-sn-glycerol; 3-D-Glucosyl-1,2-diacylglycerol; D-Glucosyl-12-diacyl-glycerols; MGlcDG; Monoglucosyl-diacylglycerol; Monoglucosyldiglyceride; a 1,2-diacyl-3-O-(beta-D-glucopyranosyl)-sn-glycerol

KEGG C04046; MetaCyc D-Glucosyl-12-diacyl-glycerols; ChEBI 75799; BiGG 3g12dgr_SA2

Formed in:
- UDP-glucose + 1,2-Diacyl-sn-glycerol <=> UDP + H+ + Glcbeta1->3acyl2Gro (rxn06219, EC 2.4.1.157, 2.4.1.336)
- 50 UDP-glucose + 1,2-Daicylglycerol (Saureus) <=> 50 UDP + Glcbeta1->3acyl2Gro (rxn10893)
- UDP-glucose + 1,2-Diacyl-sn-glycerol <=> UDP + H+ + Glcbeta1->3acyl2Gro (rxn39354)
- UDP-glucose + a 1,2-diacyl-sn-glycerol <=> UDP + H+ + Glcbeta1->3acyl2Gro (rxn49128)
Consumed in:
- UDP-glucose + Glcbeta1->3acyl2Gro <=> UDP + H+ + Diglucosyl-diacylglycerol (rxn06671, EC 2.4.1.-, 2.4.1.315)
- 50 UDP-glucose + Glcbeta1->3acyl2Gro <=> 50 UDP + Diglucosyl-diacylglycerol (SA) 2 (rxn10894)
- 18.9 Phosphatidylglycerol + 4 Glcbeta1->3acyl2Gro + 42.5 Cardiolipin + 30.3 Diglucosyl-diacylglycerol + 4.3 lysophosphatidylglycerol <=> 100 LIP (rxn11298)
- Glcbeta1->3acyl2Gro <=> D-Galactosyl-12-diacyl-glycerols (rxn46066, EC 5.1.3.34)
- Glcbeta1->3acyl2Gro <=> a 1,2-diacyl-3-O-(beta-D-galactosyl)-sn-glycerol (rxn52371)